MIR431 (Homo sapiens): relations recorded in Comparative Toxicogenomics Database

MIR431 is affected by biphenyl-4-amine [PMID 24857880]; lead(0) [PMID 26252056].